Candidate Homo sapiens genes, from OCR of the figure and alias matching: ATF4, EIF2A, CGAS, ATG12, ATG5, ATG7, ATG3, IRF3

Caption: Molecular regulatory mechanisms of the cGAS-STING pathway. (A) Canonical pathway: Cytosolic dsDNA derived from pathogens, dead cells, or mitochondrial injury is recognised by cGAS, which catalyses the conversion of ATP and GTP into the cyclic dinucleotide cGAMP. cGAMP binds to the ER-resident adaptor STING, triggering its conformational activation and translocation to the ER-Golgi intermediate compartment (ERGIC) and Golgi apparatus. Activated STING recruits TBK1 and IRF3, leading to the phosphorylation of IRF3 and the subsequent activation of NF-κB. (B) Non-canonical regulation: (a) Translational regulation: Upon activation, STING stimulates the PERK-eIf2α-ATF4 axis on the er membrane, selectively promoting ATF4 translation and linking cGAS-STING signaling to the integrated stress response. This event occurs upstream of TBK1–IRF3 activation and independently of the unfolded protein response. (b) Autophagy regulation: STING activation can induce autophagy via both canonical and non-canonical pathways. Non-canonical STING-dependent autophagy involves a direct interaction with LC3 through its LIRs, which is dependent on WIPI2 (Controversy exists) and the ATG5–ATG12–ATG16L1 complex
Paper: Research progress on the mechanisms of cGAS-STING signaling in immune cell infiltration associated with vascular remodeling. Xiaoyu Zhang, et al. J Transl Med. 2026;24(NA). PMC12836951, F1
Pathway figure: Molecular regulatory mechanisms of the cGAS-STING pathway
